Pathway: protein lipoylation via endogenous pathway
Organism: Psychromonas ingrahamii (strain DSM 17664 / CCUG 51855 / 37)

Class: Protein modification

Sub-pathway: protein N(6)-(lipoyl)lysine from octanoyl-[acyl-carrier-protein]
Step 1 of 2: Octanoyltransferase, gene lipB (Ping_3029), UniProt A1SZ16, EC 2.3.1.181
  octanoyl-[ACP] + L-lysyl-[protein] = N(6)-octanoyl-L-lysyl-[protein] + holo-[ACP] + H(+) [RHEA:17665]
  Location: Cytoplasm
  Function: Catalyzes the transfer of endogenously produced octanoic acid from octanoyl-acyl-carrier-protein onto the lipoyl domains of lipoate-dependent enzymes. Lipoyl-ACP can also act as a substrate although octanoyl-ACP is likely to be the physiological substrate.
  Evidence for the pathway: by sequence model
Step 2 of 2: Lipoyl synthase, gene lipA (Ping_3030), UniProt A1SZ17, EC 2.8.1.8
  [[Fe-S] cluster scaffold protein carrying a second [4Fe-4S](2+) cluster] + N(6)-octanoyl-L-lysyl-[protein] + 2 oxidized [2Fe-2S]-[ferredoxin] + 2 S-adenosyl-L-methionine + 4 H(+) = [[Fe-S] cluster scaffold protein] + N(6)-[(R)-dihydrolipoyl]-L-lysyl-[protein] + 4 Fe(3+) + 2 hydrogen sulfide + 2 5'-deoxyadenosine + 2 L-methionine + 2 reduced [2Fe-2S]-[ferredoxin] [RHEA:16585]
  Cofactors: [4Fe-4S] cluster
  Location: Cytoplasm
  Function: Catalyzes the radical-mediated insertion of two sulfur atoms into the C-6 and C-8 positions of the octanoyl moiety bound to the lipoyl domains of lipoate-dependent enzymes, thereby converting the octanoylated domains into lipoylated derivatives.
  Evidence for the pathway: by sequence model
